Organism: Oryctolagus cuniculus (Rabbit)

Member: Sterol 26-hydroxylase, mitochondrial, gene CYP27A1, UniProt P17177, EC 1.14.15.15
  5beta-cholestane-3alpha,7alpha,12alpha-triol + 6 reduced [adrenodoxin] + 3 O2 + 5 H(+) => (25R)-3alpha,7alpha,12alpha-trihydroxy-5beta-cholestan-26-oate + 6 oxidized [adrenodoxin] + 4 H2O [RHEA:34631] PMID:2722778
  cholestanol + 2 reduced [adrenodoxin] + O2 + 2 H(+) => (25R)-26-hydroxycholestanol + 2 oxidized [adrenodoxin] + H2O [RHEA:53812]
  (25R)-3beta-hydroxycholest-5-en-7-one-26-al + 2 reduced [adrenodoxin] + O2 + H(+) => (25R)-3beta-hydroxycholest-5-en-7-one-26-oate + 2 oxidized [adrenodoxin] + H2O [RHEA:47380]
  (25R)-3beta,26-dihydroxycholest-5-en-7-one + 2 reduced [adrenodoxin] + O2 + 2 H(+) => (25R)-3beta-hydroxycholest-5-en-7-one-26-al + 2 oxidized [adrenodoxin] + 2 H2O [RHEA:47376]
  7-oxocholesterol + 2 reduced [adrenodoxin] + O2 + 2 H(+) => (25R)-3beta,26-dihydroxycholest-5-en-7-one + 2 oxidized [adrenodoxin] + H2O [RHEA:47344]
  calciol + 2 reduced [adrenodoxin] + O2 + 2 H(+) => calcidiol + 2 oxidized [adrenodoxin] + H2O [RHEA:46588]
  (25R)-5beta-cholestane-3alpha,7alpha,12alpha,26-tetrol + 2 reduced [adrenodoxin] + O2 + 2 H(+) => (25R)-3alpha,7alpha,12alpha-trihydroxy-5beta-cholestan-26-al + 2 oxidized [adrenodoxin] + 2 H2O [RHEA:40231] PMID:2722778
  2 reduced [adrenodoxin] + cholesterol + O2 + 2 H(+) => (25R)-cholest-5-ene-3beta,26-diol + 2 oxidized [adrenodoxin] + H2O [RHEA:46400]
  (25R)-3beta,4beta-dihydroxycholest-5-en-26-al + 2 reduced [adrenodoxin] + O2 + H(+) => (25R)-3beta,4beta-dihydroxycholest-5-en-26-oate + 2 oxidized [adrenodoxin] + H2O [RHEA:46436]
  (25R)-4beta,26-dihydroxycholesterol + 2 reduced [adrenodoxin] + O2 + 2 H(+) => (25R)-3beta,4beta-dihydroxycholest-5-en-26-al + 2 oxidized [adrenodoxin] + 2 H2O [RHEA:46432]
  4beta-hydroxycholesterol + 2 reduced [adrenodoxin] + O2 + 2 H(+) => (25R)-4beta,26-dihydroxycholesterol + 2 oxidized [adrenodoxin] + H2O [RHEA:46428]
  (25R)-3beta-hydroxy-5-cholesten-26-al + 2 reduced [adrenodoxin] + O2 + H(+) => (25R)-3beta-hydroxy-5-cholestenoate + 2 oxidized [adrenodoxin] + H2O [RHEA:45236]
  (25R)-cholest-5-ene-3beta,26-diol + 2 reduced [adrenodoxin] + O2 + 2 H(+) => (25R)-3beta-hydroxy-5-cholesten-26-al + 2 oxidized [adrenodoxin] + 2 H2O [RHEA:46092]
  (25R)-3alpha,7alpha,12alpha-trihydroxy-5beta-cholestan-26-al + 2 reduced [adrenodoxin] + O2 + H(+) => (25R)-3alpha,7alpha,12alpha-trihydroxy-5beta-cholestan-26-oate + 2 oxidized [adrenodoxin] + H2O [RHEA:34627] PMID:2722778
  5beta-cholestane-3alpha,7alpha,12alpha-triol + 2 reduced [adrenodoxin] + O2 + 2 H(+) => (25R)-5beta-cholestane-3alpha,7alpha,12alpha,26-tetrol + 2 oxidized [adrenodoxin] + H2O [RHEA:14373]
  Cofactors: heme
  Location: Mitochondrion inner membrane; Peripheral membrane protein
  Evidence for the pathway: by similarity
Member: Cytochrome P450 7A1, gene CYP7A1, UniProt P51542, EC 1.14.14.26, 1.14.14.23
  cholesterol + reduced [NADPH--hemoprotein reductase] + O2 => 7alpha-hydroxycholesterol + oxidized [NADPH--hemoprotein reductase] + H2O + H(+) [RHEA:21812] PMID:7751825
  4beta-hydroxycholesterol + reduced [NADPH--hemoprotein reductase] + O2 => 4beta,7alpha-dihydroxycholesterol + oxidized [NADPH--hemoprotein reductase] + H2O + H(+) [RHEA:46120]
  lathosterol + reduced [NADPH--hemoprotein reductase] + O2 => 7alpha,8alpha-epoxy-5alpha-cholestan-3beta-ol + oxidized [NADPH--hemoprotein reductase] + H2O + H(+) [RHEA:53256]
  lathosterol + reduced [NADPH--hemoprotein reductase] + O2 => 5alpha-cholestan-7-oxo-3beta-ol + oxidized [NADPH--hemoprotein reductase] + H2O + H(+) [RHEA:53252]
  7-dehydrocholesterol + reduced [NADPH--hemoprotein reductase] + O2 => 7-oxocholesterol + oxidized [NADPH--hemoprotein reductase] + H2O + H(+) [RHEA:53248]
  (24S)-hydroxycholesterol + reduced [NADPH--hemoprotein reductase] + O2 => (24S)-7alpha-dihydroxycholesterol + oxidized [NADPH--hemoprotein reductase] + H2O + H(+) [RHEA:46124]
  (24R)-hydroxycholesterol + reduced [NADPH--hemoprotein reductase] + O2 => (24R)-7alpha-dihydroxycholesterol + oxidized [NADPH--hemoprotein reductase] + H2O + H(+) [RHEA:16093]
  Cofactors: heme
  Location: Endoplasmic reticulum membrane; Single-pass membrane protein. Microsome membrane; Single-pass membrane protein
  Evidence for the pathway: curator inference (PMID:7751825)

Pathway: cholesterol degradation (steroid metabolism) in Oryctolagus cuniculus (Rabbit).
